EC 2.7.8.19: UDP-glucose--glycoprotein glucose phosphotransferase

Reaction catalysed:
- alpha-D-mannose derivative + UDP-alpha-D-glucose = 6-(alpha-D-glucose-1-phospho)-alpha-D-mannosyl derivative + UMP + H(+)
Other names: GlcPTase
Comments:
- Penultimate mannose residues on oligomannose type glycoproteins can act as acceptors.
Class: Transferases (EC 2.-.-.-) > Transferring phosphorus-containing groups (EC 2.7.-.-) > Transferases for other substituted phosphate groups (EC 2.7.8.-)
Rhea reactions: alpha-D-mannose derivative + UDP-alpha-D-glucose = 6-(alpha-D-glucose-1-phospho)-alpha-D-mannosyl derivative + UMP + H(+) (RHEA:20181)
